Klk1b1 (MGI:MGI:892019)
GO-CAM causal activity model. Organism: Mus musculus.

Annotated activities:
- Klk1b1 acts causally upstream of or within tissue kallikrein-kinin cascade [PMID 11282893]
- Klk1b1 acts causally upstream of or within bradykinin biosynthetic process [PMID 11226291]
- Klk1b1 acts causally upstream of or within vasodilation [PMID 11226291]
- Klk1b1 acts causally upstream of or within left ventricular cardiac muscle tissue morphogenesis (results in morphogenesis of heart left ventricle) [PMID 11226291]
- Klk1b1 acts causally upstream of or within regulation of systemic arterial blood pressure [PMID 11226291]
- Klk1b1 acts causally upstream of or within cardiac muscle contraction [PMID 11226291]